Organism: Campylobacter jejuni subsp. doylei (strain ATCC BAA-1458 / RM4099 / 269.97)

Sub-pathway: biotin from 7,8-diaminononanoate
Step 2 of 2: Biotin synthase, gene bioB (JJD26997_2057), UniProt A7H632, EC 2.8.1.6
  (4R,5S)-dethiobiotin + (sulfur carrier)-SH + 2 reduced [2Fe-2S]-[ferredoxin] + 2 S-adenosyl-L-methionine = (sulfur carrier)-H + biotin + 2 5'-deoxyadenosine + 2 L-methionine + 2 oxidized [2Fe-2S]-[ferredoxin] [RHEA:22060]
  Cofactors: [4Fe-4S] cluster, [2Fe-2S] cluster
  Function: Catalyzes the conversion of dethiobiotin (DTB) to biotin by the insertion of a sulfur atom into dethiobiotin via a radical-based mechanism.
  Evidence for the pathway: by sequence model

Pathway: biotin biosynthesis (cofactor biosynthesis) in Campylobacter jejuni subsp. doylei (strain ATCC BAA-1458 / RM4099 / 269.97).
